DLX4: pathway-derived functional interactions
Reactome functional interaction network. Organism: Homo sapiens.

- DLX4 is acted on by [expression control] CTBP2, SUZ12.